D-arabinose degradation II (MetaCyc pathway; reactions matched in BKMS-react)

1. glycolaldehyde + NAD+ + H2O = glycolate + NADH + H+
   enzyme: aminobutyraldehyde dehydrogenase (EC 1.2.1.19) [Homo sapiens ALDH1A1, ALDH9A1, ALDH2; Mus musculus Aldh1a1, Aldh9a1, Aldh2; Escherichia coli K-12 patD, puuC; Arabidopsis thaliana ALDH10A8, ALDH10A9]; glycolaldehyde dehydrogenase (EC 1.2.1.21) [Escherichia coli K-12 aldA]; lactaldehyde dehydrogenase (EC 1.2.1.22) [Escherichia coli K-12 aldA]; succinate-semialdehyde dehydrogenase (NAD+) (EC 1.2.1.24) [Homo sapiens ALDH2, ALDH5A1; Mus musculus Aldh2, Aldh5a1; Escherichia coli K-12 puuC; Arabidopsis thaliana ALDH5F1]; aldehyde dehydrogenase (NAD+) (EC 1.2.1.3) [Homo sapiens ALDH1A1, ALDH1B1, ALDH3A2, ALDH3B2, ALDH7A1, ALDH9A1, ALDH2; Mus musculus Aldh1a1, Aldh1a7, Aldh1b1, Aldh3a2, Aldh3b2, Aldh3b3, Aldh7a1, Aldh9a1, Aldh2; Saccharomyces cerevisiae S288C ALD2, ALD3, HFD1; Arabidopsis thaliana ALDH22A1, ALDH2B4, ALDH2B7, ALDH2C4, ALDH3F1, ALDH3H1, ALDH3I1, ALDH7B4; Bacillus subtilis subsp. subtilis str. 168 ywdH, aldX, dhaS, aldY]; aldehyde dehydrogenase (NADP+) (EC 1.2.1.4) [Saccharomyces cerevisiae S288C ALD5, ALD6; Escherichia coli K-12 aldB]; aldehyde dehydrogenase [NAD(P)+] (EC 1.2.1.5) [Homo sapiens ALDH3A1, ALDH3B1; Mus musculus Aldh3a1, Aldh3b1; Saccharomyces cerevisiae S288C ALD4]; fluoroacetaldehyde dehydrogenase (EC 1.2.1.69); betaine-aldehyde dehydrogenase (EC 1.2.1.8) [Homo sapiens ALDH7A1; Mus musculus Aldh7a1; Escherichia coli K-12 betA, betB; Arabidopsis thaliana ALDH10A8, ALDH10A9; Bacillus subtilis subsp. subtilis str. 168 gbsA]
   note: natural substrates
   ids: KEGG R01333; MetaCyc GLYCOLALD-DEHYDROG-RXN; SABIO-RK 434; BRENDA BR36774
2. Glycerone phosphate + glycolaldehyde = D-Ribulose 1-phosphate
   enzyme: L-fuculose-phosphate aldolase (EC 4.1.2.17) [Escherichia coli K-12 fucA]
   note: natural substrates
   ids: MetaCyc DARABALDOL-RXN; BRENDA BS1689
3. D-Arabinose = D-ribulose
   enzyme: D-arabinose isomerase (EC 5.3.1.3) [Escherichia coli K-12 fucI]
   note: natural substrates
   ids: KEGG R01577; MetaCyc DARABISOM-RXN; BRENDA BR234
4. ATP + D-ribulose = ADP + D-ribulose 1-phosphate
   enzyme: ketohexokinase (EC 2.7.1.3) [Homo sapiens KHK; Mus musculus Khk]; rhamnulokinase (EC 2.7.1.5) [Escherichia coli K-12 rhaB; Bacillus subtilis subsp. subtilis str. 168 rhaB]; L-fuculokinase (EC 2.7.1.51) [Escherichia coli K-12 fucK]
   note: natural substrates
   ids: MetaCyc DARABKIN-RXN; SABIO-RK 12231; BRENDA BS353971
Gene names in square brackets are Swiss-Prot proteins with that EC number.